di-n-butyl-2,2-dichlorovinyl phosphate
Mus musculus, Comparative Toxicogenomics Database, MeSH C053753

Di-n-butyl-2,2-dichlorovinyl phosphate results in decreased activity of protein:
- Ache, Pnpla6 (PMID 9268605)
